Cisplatin (part 9 of 34)
Homo sapiens, Comparative Toxicogenomics Database, MeSH D002945

- [Cisplatin co-treated with jinfukang] results in increased expression of CKB mRNA (PMID 27392435)
- CKLF protein inhibits the reaction [kang-lai-te inhibits the reaction [Cisplatin results in increased phosphorylation of RELA protein]] (PMID 32918990)
- kang-lai-te inhibits the reaction [Cisplatin results in increased expression of CKLF mRNA] (PMID 32918990)
- kang-lai-te inhibits the reaction [Cisplatin results in increased expression of CKLF protein] (PMID 32918990)
- CKMT1B protein affects the susceptibility to Cisplatin (PMID 16217747)
- [Cisplatin co-treated with jinfukang] results in decreased expression of CKS2 mRNA (PMID 27392435)
- Cisplatin promotes the reaction [Piroxicam results in decreased expression of CKS2 mRNA] (PMID 21858171)
- [Cisplatin co-treated with jinfukang] results in increased expression of CLCA2 mRNA (PMID 27392435)
- [5-nitro-2-(3-phenylpropylamino)benzoic acid results in increased expression of CLCN3 mRNA] which results in decreased susceptibility to Cisplatin (PMID 21538933)
- [Cisplatin co-treated with jinfukang] results in decreased expression of CLCN4 mRNA (PMID 27392435)
- [Cisplatin co-treated with jinfukang] results in increased expression of CLCN7 mRNA (PMID 27392435)
- [Cisplatin co-treated with jinfukang] results in decreased expression of CLDN1 mRNA (PMID 27392435)
- [Cisplatin co-treated with jinfukang] results in decreased expression of CLDN22 mRNA (PMID 27392435)
- [CLDN3 protein results in increased expression of SLC31A1 protein] which results in increased import of Cisplatin (PMID 23053666)
- CLDN3 protein results in increased import of Cisplatin (PMID 23053666)
- CLDN3 protein results in increased susceptibility to Cisplatin (PMID 23053666)
- [CLDN4 protein results in increased expression of SLC31A1 protein] which results in increased import of Cisplatin (PMID 23053666)
- CLDN4 protein results in increased import of Cisplatin (PMID 23053666)
- CLDN4 protein results in increased susceptibility to Cisplatin (PMID 23053666)
- [Cisplatin co-treated with jinfukang] results in decreased expression of CLDN6 mRNA (PMID 27392435)
- Cisplatin affects the reaction [Azacitidine results in decreased expression of CLDN7 mRNA] (PMID 36336710)
- [Cisplatin co-treated with jinfukang] results in increased expression of CLDN7 mRNA (PMID 27392435)
- CLDN7 protein results in decreased susceptibility to Cisplatin (PMID 21134740)
- [Cisplatin co-treated with jinfukang] results in decreased expression of CLDN9 mRNA (PMID 27392435)
- [Cisplatin co-treated with jinfukang] results in increased expression of CLEC11A mRNA (PMID 27392435)
- [Cisplatin co-treated with jinfukang] results in decreased expression of CLIC4 mRNA (PMID 27392435)
- [Cisplatin co-treated with jinfukang] results in decreased expression of CLK1 mRNA (PMID 27392435)
- [Cisplatin co-treated with jinfukang] results in decreased expression of CLK4 mRNA (PMID 27392435)
- [Cisplatin co-treated with jinfukang] results in increased expression of CLMN mRNA (PMID 27392435)
- [Cisplatin co-treated with jinfukang] results in increased expression of CLN3 mRNA (PMID 27392435)
- [Cisplatin co-treated with jinfukang] results in increased expression of CLP1 mRNA (PMID 27392435)
- CLPTM1L mutant form results in increased susceptibility to Cisplatin (PMID 22675468)
- [Cisplatin co-treated with jinfukang] results in increased expression of CLTRN mRNA (PMID 27392435)
- Cisplatin promotes the reaction [jinfukang results in increased expression of CLU mRNA] (PMID 27392435)
- CLU protein results in decreased susceptibility to Cisplatin (PMID 15955107)
- jinfukang promotes the reaction [Cisplatin results in increased expression of CLU mRNA] (PMID 27392435)
- [Cisplatin co-treated with jinfukang] results in increased expression of CMBL mRNA (PMID 27392435)
- [Cisplatin results in decreased susceptibility to Cisplatin] which results in increased expression of CMKLR1 mRNA (PMID 30871063)
- [Cisplatin co-treated with jinfukang] results in decreased expression of CMSS1 mRNA (PMID 27392435)
- [Cisplatin co-treated with jinfukang] results in increased expression of CMTM7 mRNA (PMID 27392435)
- [Cisplatin co-treated with jinfukang] results in increased expression of CNFN mRNA (PMID 27392435)
- [Cisplatin co-treated with jinfukang] results in decreased expression of CNKSR1 mRNA (PMID 27392435)
- [Cisplatin co-treated with jinfukang] results in decreased expression of CNKSR2 mRNA (PMID 27392435)
- [Cisplatin co-treated with jinfukang] results in decreased expression of CNKSR3 mRNA (PMID 27392435)
- Cisplatin inhibits the reaction [Piroxicam results in decreased expression of CNN3 mRNA] (PMID 21858171)
- [Cisplatin co-treated with jinfukang] results in increased expression of CNPY4 mRNA (PMID 27392435)
- [Cisplatin co-treated with jinfukang] results in decreased expression of CNR1 mRNA (PMID 27392435)
- Folic Acid affects the reaction [Cisplatin affects the expression of CNTF mRNA] (PMID 16898872)
- [Cisplatin co-treated with jinfukang] results in decreased expression of CNTLN mRNA (PMID 27392435)
- CNTNAP2 protein affects the susceptibility to Cisplatin (PMID 16217747)
- [Cisplatin co-treated with jinfukang] results in decreased expression of CNTRL mRNA (PMID 27392435)
- [Cisplatin co-treated with jinfukang] results in increased expression of COA5 mRNA (PMID 27392435)
- [Cisplatin co-treated with jinfukang] results in decreased expression of COBL mRNA (PMID 27392435)
- [Cisplatin co-treated with Paclitaxel] affects the expression of COL11A2 mRNA (PMID 20705681)
- COL11A2 protein affects the susceptibility to Cisplatin (PMID 16217747)
- [Cisplatin co-treated with jinfukang] results in decreased expression of COL12A1 mRNA (PMID 27392435)
- COL15A1 mRNA results in decreased susceptibility to Cisplatin (PMID 25199881)
- [Cisplatin co-treated with jinfukang] results in increased expression of COL17A1 mRNA (PMID 27392435)
- [Cisplatin co-treated with Paclitaxel] affects the expression of COL17A1 mRNA (PMID 20705681)
- [Cisplatin co-treated with jinfukang] results in decreased expression of COL1A1 mRNA (PMID 27392435)
- COL1A2 mRNA results in increased susceptibility to Cisplatin (PMID 25199881)
- [Cisplatin co-treated with Paclitaxel] results in increased expression of COL20A1 mRNA (PMID 20705681)
- [Cisplatin co-treated with Paclitaxel] affects the expression of COL3A1 mRNA (PMID 20705681)
- COL3A1 mRNA results in decreased susceptibility to Cisplatin (PMID 25199881)
- [Cisplatin co-treated with jinfukang] results in decreased expression of COL4A1 mRNA (PMID 27392435)
- [Cisplatin co-treated with jinfukang] results in decreased expression of COL4A2 mRNA (PMID 27392435)
- [Cisplatin co-treated with Paclitaxel] results in decreased expression of COL4A2 mRNA (PMID 20705681)
- [Cisplatin co-treated with jinfukang] results in decreased expression of COL4A3 mRNA (PMID 27392435)
- COL4A5 protein affects the susceptibility to Cisplatin (PMID 16217747)
- [Cisplatin co-treated with jinfukang] results in decreased expression of COL5A1 mRNA (PMID 27392435)
- COL5A2 mRNA results in decreased susceptibility to Cisplatin (PMID 25199881)
- [Cisplatin co-treated with jinfukang] results in decreased expression of COL5A3 mRNA (PMID 27392435)
- [Cisplatin co-treated with jinfukang] results in increased expression of COL6A1 mRNA (PMID 27392435)
- [Cisplatin co-treated with jinfukang] results in increased expression of COL9A2 mRNA (PMID 27392435)
- [Cisplatin co-treated with jinfukang] results in decreased expression of COLQ mRNA (PMID 27392435)
- [Cisplatin co-treated with jinfukang] results in decreased expression of COMMD10 mRNA (PMID 27392435)
- [Cisplatin co-treated with jinfukang] results in increased expression of COMMD3-BMI1 mRNA (PMID 27392435)
- COMT gene SNP affects the susceptibility to Cisplatin (PMID 19898482)
- [Cisplatin co-treated with jinfukang] results in increased expression of COMTD1 mRNA (PMID 27392435)
- COPS5 results in increased susceptibility to Cisplatin (PMID 21755009)
- [Cisplatin co-treated with jinfukang] results in increased expression of COPS7A mRNA (PMID 27392435)
- [Cisplatin co-treated with jinfukang] results in increased expression of COQ10A mRNA (PMID 27392435)
- [Cisplatin co-treated with jinfukang] results in increased expression of COQ6 mRNA (PMID 27392435)
- [Cisplatin co-treated with jinfukang] results in increased expression of COQ8A mRNA (PMID 27392435)
- Cisplatin inhibits the reaction [Piroxicam results in increased expression of COQ8A mRNA] (PMID 21858171)
- [Cisplatin co-treated with jinfukang] results in increased expression of CORO1B mRNA (PMID 27392435)
- [Cisplatin co-treated with jinfukang] results in decreased expression of CORO1C mRNA (PMID 27392435)
- CORO1C protein affects the susceptibility to Cisplatin (PMID 16217747)
- [Cisplatin co-treated with jinfukang] results in increased expression of CORO2A mRNA (PMID 27392435)
- [Cisplatin co-treated with jinfukang] results in decreased expression of CORO2B mRNA (PMID 27392435)
- [Cisplatin co-treated with jinfukang] results in increased expression of CORO6 mRNA (PMID 27392435)
- [Cisplatin co-treated with jinfukang] results in decreased expression of COTL1 mRNA (PMID 27392435)
- [Quercetin co-treated with Cisplatin] results in increased expression of COX6B1 mRNA (PMID 24999622)
- [Cisplatin co-treated with jinfukang] results in increased expression of COX7A1 mRNA (PMID 27392435)
- [Cisplatin co-treated with jinfukang] results in decreased expression of COXFA4L3 mRNA (PMID 27392435)
- [Cisplatin co-treated with jinfukang] results in increased expression of CP mRNA (PMID 27392435)
- [Cisplatin co-treated with jinfukang] results in increased expression of CPA4 mRNA (PMID 27392435)
- [Cisplatin co-treated with jinfukang] results in increased expression of CPE mRNA (PMID 27392435)
- [Cisplatin co-treated with jinfukang] results in decreased expression of CPEB3 mRNA (PMID 27392435)
- [Cisplatin co-treated with jinfukang] results in decreased expression of CPEB4 mRNA (PMID 27392435)
- [Cisplatin co-treated with jinfukang] results in increased expression of CPLANE2 mRNA (PMID 27392435)
- [Cisplatin co-treated with jinfukang] results in increased expression of CPM mRNA (PMID 27392435)
- [Cisplatin co-treated with jinfukang] results in decreased expression of CPNE4 mRNA (PMID 27392435)
- [Cisplatin co-treated with jinfukang] results in increased expression of CPOX mRNA (PMID 27392435)
- [Cisplatin co-treated with jinfukang] results in decreased expression of CPQ mRNA (PMID 27392435)
- [Cisplatin co-treated with jinfukang] results in decreased expression of CPS1 mRNA (PMID 27392435)
- [Piroxicam co-treated with Cisplatin] results in increased expression of CPSF1 mRNA (PMID 21858171)
- [Cisplatin co-treated with jinfukang] results in increased expression of CPSF4 mRNA (PMID 27392435)
- [Cisplatin co-treated with jinfukang] results in increased expression of CPSF4L mRNA (PMID 27392435)
- [Cisplatin co-treated with jinfukang] results in increased expression of CPVL mRNA (PMID 27392435)
- [Cisplatin co-treated with jinfukang] results in increased expression of CRACR2B mRNA (PMID 27392435)
- [Cisplatin co-treated with jinfukang] results in decreased expression of CRCP mRNA (PMID 27392435)
- [Cisplatin co-treated with jinfukang] results in decreased expression of CREB1 mRNA (PMID 27392435)
- [Cisplatin co-treated with jinfukang] results in decreased expression of CREB3L1 mRNA (PMID 27392435)
- [Cisplatin co-treated with jinfukang] results in decreased expression of CREB5 mRNA (PMID 27392435)
- [Cisplatin co-treated with jinfukang] results in decreased expression of CREBBP mRNA (PMID 27392435)
- [Cisplatin co-treated with Quercetin] results in increased expression of CREBBP mRNA (PMID 27514524)
- [Cisplatin co-treated with jinfukang] results in decreased expression of CRIM1 mRNA (PMID 27392435)
- [Cisplatin co-treated with jinfukang] results in increased expression of CRIP1 mRNA (PMID 27392435)
- [Cisplatin co-treated with jinfukang] results in increased expression of CRIP2 mRNA (PMID 27392435)
- [Cisplatin co-treated with jinfukang] results in increased expression of CRIP3 mRNA (PMID 27392435)
- [Cisplatin co-treated with jinfukang] results in increased expression of CRISPLD2 mRNA (PMID 27392435)
- [Piroxicam co-treated with Cisplatin] results in decreased expression of CRK mRNA (PMID 21858171)
- [Cisplatin co-treated with jinfukang] results in increased expression of CRLF1 mRNA (PMID 27392435)
- [Cisplatin co-treated with jinfukang] results in increased expression of CROCC mRNA (PMID 27392435)
- [Cisplatin co-treated with jinfukang] results in increased expression of CROCCP3 mRNA (PMID 27392435)
- [Cisplatin co-treated with jinfukang] results in increased expression of CROT mRNA (PMID 27392435)
- [Cisplatin co-treated with jinfukang] results in increased expression of CRTAP mRNA (PMID 27392435)
- [Cisplatin co-treated with jinfukang] results in decreased expression of CRY1 mRNA (PMID 27392435)
- [Cisplatin co-treated with jinfukang] results in increased expression of CRYAB mRNA (PMID 27392435)
- [Cisplatin co-treated with jinfukang] results in decreased expression of CRYBG1 mRNA (PMID 27392435)
- [Cisplatin co-treated with jinfukang] results in increased expression of CSDC2 mRNA (PMID 27392435)
- [Cisplatin co-treated with jinfukang] results in decreased expression of CSGALNACT1 mRNA (PMID 27392435)
- [Cisplatin co-treated with jinfukang] results in decreased expression of CSGALNACT2 mRNA (PMID 27392435)
- [Cisplatin co-treated with jinfukang] results in increased expression of CSKMT mRNA (PMID 27392435)
- Cisplatin inhibits the reaction [Piroxicam results in increased expression of CSNK1A1 mRNA] (PMID 21858171)
- [Cisplatin co-treated with jinfukang] results in increased expression of CSNK1G2-AS1 mRNA (PMID 27392435)
- [Piroxicam co-treated with Cisplatin] results in decreased expression of CSNK2A2 mRNA (PMID 21858171)
- [Cisplatin co-treated with jinfukang] results in decreased expression of CSPP1 mRNA (PMID 27392435)
- CSPP1 results in increased susceptibility to Cisplatin (PMID 21755009)
- [Cisplatin co-treated with jinfukang] results in decreased expression of CSRNP1 mRNA (PMID 27392435)
- [Cisplatin co-treated with jinfukang] results in decreased expression of CSRP1 mRNA (PMID 27392435)
- Cimetidine inhibits the reaction [Cisplatin results in increased expression of CST3] (PMID 22525860)
- [Cisplatin co-treated with jinfukang] results in increased expression of CST3 mRNA (PMID 27392435)
- SLC22A2 gene polymorphism inhibits the reaction [Cisplatin results in increased expression of CST3] (PMID 22525860)
- [Cisplatin co-treated with jinfukang] results in increased expression of CSTA mRNA (PMID 27392435)
- CTAGE4 protein affects the susceptibility to Cisplatin (PMID 16217747)
- [Cisplatin co-treated with Paclitaxel] results in decreased expression of CTBP1 mRNA (PMID 20705681)
- CTDSP1 protein results in decreased susceptibility to Cisplatin (PMID 16734730)
- [Cisplatin co-treated with jinfukang] results in increased expression of CTDSPL mRNA (PMID 27392435)
- [Cisplatin co-treated with jinfukang] results in decreased expression of CTDSPL2 mRNA (PMID 27392435)
- CTH protein affects the susceptibility to Cisplatin (PMID 16217747)
- [Cisplatin co-treated with jinfukang] results in decreased expression of CTIF mRNA (PMID 27392435)
- [Cisplatin co-treated with jinfukang] results in decreased expression of CTNNAL1 mRNA (PMID 27392435)
- CTNNAL1 protein affects the susceptibility to Cisplatin (PMID 16217747)
- Cisplatin promotes the reaction [SC-66 compound results in decreased expression of CTNNB1 protein] (PMID 34687144)
- [Cisplatin results in decreased susceptibility to Cisplatin] which results in increased expression of CTNNB1 mRNA (PMID 30871063)
- CTNNB1 results in decreased susceptibility to Cisplatin (PMID 22000491)
- [NEAT1 protein affects the susceptibility to Cisplatin] which affects the expression of and affects the phosphorylation of CTNNB1 protein (PMID 30291867)
- SC-66 compound promotes the reaction [Cisplatin results in decreased expression of CTNNB1 protein] (PMID 34687144)
- [Cisplatin co-treated with jinfukang] results in increased expression of CTNNBIP1 mRNA (PMID 27392435)
- [Cisplatin co-treated with jinfukang] results in increased expression of CTSA mRNA (PMID 27392435)
- [Cisplatin co-treated with jinfukang] results in decreased expression of CTSC mRNA (PMID 27392435)
- [Cisplatin co-treated with jinfukang] results in increased expression of CTSD mRNA (PMID 27392435)
- [Cisplatin co-treated with jinfukang] results in increased expression of CTSF mRNA (PMID 27392435)
- [Cisplatin co-treated with jinfukang] results in increased expression of CTSH mRNA (PMID 27392435)
- CTSL protein results in decreased susceptibility to Cisplatin (PMID 31370861)
- CTSLP8 protein results in decreased susceptibility to Cisplatin (PMID 34510316)
- Deoxyglucose inhibits the reaction [CTSLP8 protein results in decreased susceptibility to Cisplatin] (PMID 34510316)
- [Cisplatin results in decreased susceptibility to Cisplatin] which results in increased expression of CTSS mRNA (PMID 30871063)
- [Cisplatin co-treated with jinfukang] results in increased expression of CTSV mRNA (PMID 27392435)
- [Cisplatin co-treated with jinfukang] results in increased expression of CTTN mRNA (PMID 27392435)
- [Cisplatin co-treated with jinfukang] results in decreased expression of CTTNBP2 mRNA (PMID 27392435)
- [Cisplatin co-treated with jinfukang] results in increased expression of CUEDC2 mRNA (PMID 27392435)
- [Cisplatin co-treated with jinfukang] results in increased expression of CUL7 mRNA (PMID 27392435)
- [Cisplatin co-treated with jinfukang] results in increased expression of CUL9 mRNA (PMID 27392435)
- [Cisplatin co-treated with jinfukang] results in increased expression of CUTALP mRNA (PMID 27392435)
- [Cisplatin co-treated with jinfukang] results in increased expression of CUTC mRNA (PMID 27392435)
- [Cisplatin co-treated with jinfukang] results in decreased expression of CWC22 mRNA (PMID 27392435)
- [Cisplatin co-treated with jinfukang] results in decreased expression of CWC27 mRNA (PMID 27392435)
- [Cisplatin co-treated with IL33] results in increased expression of CXCL1 (PMID 21949094)
- [Cisplatin co-treated with jinfukang] results in decreased expression of CXCL2 mRNA (PMID 27392435)
- CXCL2 protein results in increased susceptibility to Cisplatin (PMID 21271225)
- Cisplatin promotes the reaction [jinfukang results in decreased expression of CXCL5 mRNA] (PMID 27392435)
- jinfukang promotes the reaction [Cisplatin results in decreased expression of CXCL5 mRNA] (PMID 27392435)
- 2-(2-amino-3-methoxyphenyl)-4H-1-benzopyran-4-one inhibits the reaction [CXCL8 results in decreased susceptibility to Cisplatin] (PMID 21742513)
- 6-hydroxy-2,5,7,8-tetramethylchroman-2-carboxylic acid inhibits the reaction [Cisplatin results in increased expression of CXCL8 protein] (PMID 37497868)
- [Cisplatin co-treated with jinfukang] results in decreased expression of CXCL8 mRNA (PMID 27392435)
- [Cisplatin co-treated with Paclitaxel] results in decreased expression of CXCL8 mRNA (PMID 20705681)
- CXCL8 results in decreased susceptibility to Cisplatin (PMID 21742513)
- [CXCL8 results in increased expression of XIAP mRNA] which results in decreased susceptibility to Cisplatin (PMID 21742513)
- [CXCL8 results in increased expression of XIAP protein] which results in decreased susceptibility to Cisplatin (PMID 21742513)
- PPARGC1A protein affects the reaction [SRT1720 inhibits the reaction [Cisplatin results in increased expression of CXCL8 protein]] (PMID 37497868)
- SRT1720 inhibits the reaction [Cisplatin results in increased expression of CXCL8 protein] (PMID 37497868)
- Wortmannin inhibits the reaction [CXCL8 results in decreased susceptibility to Cisplatin] (PMID 21742513)
- [Cisplatin co-treated with Paclitaxel] results in increased expression of CXCR4 mRNA (PMID 20705681)
- [Cisplatin co-treated with Panobinostat] affects the expression of CXCR4 mRNA (PMID 21791302)
- [Cisplatin co-treated with jinfukang] results in decreased expression of CXCR7 mRNA (PMID 27392435)
- [Cisplatin co-treated with jinfukang] results in increased expression of CXXC5 mRNA (PMID 27392435)
- [Cisplatin co-treated with jinfukang] results in increased expression of CYB5RL mRNA (PMID 27392435)
- [Cisplatin co-treated with jinfukang] results in increased expression of CYBASC3 mRNA (PMID 27392435)
- [Cisplatin co-treated with jinfukang] results in increased expression of CYBC1 mRNA (PMID 27392435)
- [Cisplatin co-treated with jinfukang] results in increased expression of CYBRD1 mRNA (PMID 27392435)
- [Berberine co-treated with Cisplatin] results in increased expression of CYCS protein (PMID 36070022)
- [Piroxicam co-treated with Cisplatin] results in decreased expression of CYFIP2 mRNA (PMID 21858171)
- [Cisplatin co-treated with jinfukang] results in increased expression of CYGB mRNA (PMID 27392435)
- [Cisplatin co-treated with jinfukang] results in decreased expression of CYLD mRNA (PMID 27392435)
- CYLD protein results in increased susceptibility to Cisplatin (PMID 21109933)
- Cisplatin inhibits the reaction [Tetrachlorodibenzodioxin results in increased activity of CYP1A1 protein] (PMID 18493746)
- Cisplatin inhibits the reaction [Tetrachlorodibenzodioxin results in increased activity of CYP1A2 protein] (PMID 18493746)
- [Cisplatin co-treated with jinfukang] results in increased expression of CYP1B1 mRNA (PMID 27392435)
- CYP26A1 protein results in decreased susceptibility to Cisplatin (PMID 15703382)
- [Cisplatin co-treated with jinfukang] results in decreased expression of CYP26B1 mRNA (PMID 27392435)
- Cisplatin promotes the reaction [jinfukang results in decreased expression of CYP27B1 mRNA] (PMID 27392435)
- jinfukang promotes the reaction [Cisplatin results in decreased expression of CYP27B1 mRNA] (PMID 27392435)
- CYP2A6 gene polymorphism results in decreased susceptibility to [Cisplatin co-treated with S 1 (combination)] (PMID 21364592)
- CYP2C9 protein affects the susceptibility to Cisplatin (PMID 16217747)
- [Cisplatin co-treated with jinfukang] results in increased expression of CYP2S1 mRNA (PMID 27392435)
- CYP3A4 gene affects the susceptibility to [Carmustine co-treated with Cyclophosphamide co-treated with Cisplatin] (PMID 16087946)
- [Proadifen co-treated with Cisplatin] results in decreased expression of CYP3A4 protein (PMID 26721606)
- [Cisplatin co-treated with jinfukang] results in increased expression of CYP3A5 mRNA (PMID 27392435)
- CYP3A5 gene affects the susceptibility to [Carmustine co-treated with Cyclophosphamide co-treated with Cisplatin] (PMID 16087946)
- [Cisplatin co-treated with jinfukang] results in increased expression of CYP4F11 mRNA (PMID 27392435)
- [Cisplatin co-treated with jinfukang] results in increased expression of CYP4F12 mRNA (PMID 27392435)
- [Cisplatin co-treated with jinfukang] results in increased expression of CYP4F2 mRNA (PMID 27392435)
- [Cisplatin co-treated with jinfukang] results in increased expression of CYP4F29P mRNA (PMID 27392435)
- [Cisplatin co-treated with jinfukang] results in increased expression of CYP4F3 mRNA (PMID 27392435)
- [Cisplatin co-treated with jinfukang] results in increased expression of CYSRT1 mRNA (PMID 27392435)
- [Cisplatin co-treated with jinfukang] results in decreased expression of CYTH1 mRNA (PMID 27392435)
- [Cisplatin co-treated with jinfukang] results in increased expression of CYTH2 mRNA (PMID 27392435)
- [Cisplatin co-treated with jinfukang] results in decreased expression of CYTOR mRNA (PMID 27392435)
- [Cisplatin co-treated with jinfukang] results in increased expression of D2HGDH mRNA (PMID 27392435)
- [Cisplatin co-treated with jinfukang] results in decreased expression of DAAM1 mRNA (PMID 27392435)
- DAB2 protein results in decreased susceptibility to Cisplatin (PMID 16734730)
- [Cisplatin co-treated with jinfukang] results in increased expression of DAB2IP mRNA (PMID 27392435)
- [Cisplatin co-treated with jinfukang] results in decreased expression of DACT1 mRNA (PMID 27392435)
- [Cisplatin co-treated with jinfukang] results in decreased expression of DAGLB mRNA (PMID 27392435)
- [Cisplatin co-treated with jinfukang] results in increased expression of DALRD3 mRNA (PMID 27392435)
- [Cisplatin co-treated with jinfukang] results in decreased expression of DAPK2 mRNA (PMID 27392435)
- DAPK3 results in increased susceptibility to Cisplatin (PMID 21775533)
- Cisplatin inhibits the reaction [Piroxicam results in increased expression of DBF4 mRNA] (PMID 21858171)
- [Cisplatin co-treated with jinfukang] results in increased expression of DBI mRNA (PMID 27392435)
- [Cisplatin co-treated with jinfukang] results in increased expression of DBNDD1 mRNA (PMID 27392435)
- [Cisplatin co-treated with jinfukang] results in increased expression of DCAKD mRNA (PMID 27392435)
- [Cisplatin co-treated with jinfukang] results in decreased expression of DCBLD1 mRNA (PMID 27392435)
- [Cisplatin co-treated with jinfukang] results in decreased expression of DCBLD2 mRNA (PMID 27392435)
- [Cisplatin co-treated with jinfukang] results in decreased expression of DCDC2 mRNA (PMID 27392435)
- [Cisplatin results in decreased susceptibility to Cisplatin] which results in increased expression of DCK mRNA (PMID 30871063)
- [Cisplatin co-treated with jinfukang] results in decreased expression of DCLK2 mRNA (PMID 27392435)
- [Cisplatin results in decreased susceptibility to Cisplatin] which results in increased expression of DCLRE1C mRNA (PMID 30871063)
- DCLRE1C results in decreased susceptibility to Cisplatin (PMID 21785230)
- DCN mRNA results in decreased susceptibility to Cisplatin (PMID 25199881)
- [Cisplatin co-treated with jinfukang] results in decreased expression of DCP1A mRNA (PMID 27392435)
- [Cisplatin co-treated with jinfukang] results in increased expression of DCST1-AS1 mRNA (PMID 27392435)
- [Cisplatin co-treated with jinfukang] results in increased expression of DCXR mRNA (PMID 27392435)
- [Cisplatin co-treated with jinfukang] results in decreased expression of DDAH1 mRNA (PMID 27392435)
- [Cisplatin co-treated with jinfukang] results in decreased expression of DDAH2 mRNA (PMID 27392435)
- [Piroxicam co-treated with Cisplatin] results in decreased expression of DDB2 mRNA (PMID 21858171)
- sarpogrelate inhibits the reaction [Cisplatin results in increased expression of DDC protein] (PMID 34560070)
- 4-phenylbutyric acid inhibits the reaction [Cisplatin results in increased expression of DDIT3 protein] (PMID 34533242)
- Cisplatin inhibits the reaction [Piroxicam results in decreased expression of DDIT3 mRNA] (PMID 21858171)
- Cisplatin promotes the reaction [DDIT3 protein binds to TP63 protein] (PMID 20959455)
- GSK2656157 inhibits the reaction [Cisplatin results in increased expression of DDIT3 protein] (PMID 34533242)
- Nicotine inhibits the reaction [Cisplatin results in increased expression of DDIT3 mRNA] (PMID 11592233)
- rosamultin inhibits the reaction [Cisplatin results in increased expression of DDIT3 protein] (PMID 34533242)
- TP63 protein alternative form promotes the reaction [Cisplatin results in increased expression of DDIT3 protein] (PMID 20959455)
- [Cisplatin co-treated with jinfukang] results in increased expression of DDR1 mRNA (PMID 27392435)
- DDR1 protein affects the susceptibility to Cisplatin (PMID 16217747)
- [Cisplatin co-treated with jinfukang] results in decreased expression of DDR2 mRNA (PMID 27392435)
- [Cisplatin co-treated with jinfukang] results in increased expression of DDTL mRNA (PMID 27392435)
- [Cisplatin co-treated with jinfukang] results in decreased expression of DDX10 mRNA (PMID 27392435)
- [Cisplatin co-treated with jinfukang] results in increased expression of DDX11L2 mRNA (PMID 27392435)
- [Cisplatin co-treated with jinfukang] results in decreased expression of DDX18 mRNA (PMID 27392435)
- [Cisplatin co-treated with jinfukang] results in increased expression of DDX54 mRNA (PMID 27392435)
- [Cisplatin co-treated with jinfukang] results in decreased expression of DDX60 mRNA (PMID 27392435)
- [Cisplatin co-treated with jinfukang] results in decreased expression of DDX60L mRNA (PMID 27392435)
- [Cisplatin co-treated with jinfukang] results in increased expression of DECR2 mRNA (PMID 27392435)
- [Cisplatin co-treated with jinfukang] results in increased expression of DEF6 mRNA (PMID 27392435)
- [Cisplatin co-treated with jinfukang] results in increased expression of DEFB1 mRNA (PMID 27392435)
- DEK protein results in decreased susceptibility to Cisplatin (PMID 21291860)
- [Cisplatin co-treated with jinfukang] results in increased expression of DENND10P1 mRNA (PMID 27392435)
- [Cisplatin co-treated with jinfukang] results in decreased expression of DENND1B mRNA (PMID 27392435)
- [Cisplatin co-treated with jinfukang] results in decreased expression of DENND2B mRNA (PMID 27392435)
- DENND4A protein results in decreased susceptibility to Cisplatin (PMID 16734730)
- [Cisplatin co-treated with jinfukang] results in decreased expression of DENND5B mRNA (PMID 27392435)
- [Cisplatin co-treated with jinfukang] results in increased expression of DENND6B mRNA (PMID 27392435)
- [Cisplatin co-treated with jinfukang] results in increased expression of DEPP1 mRNA (PMID 27392435)
- DEPTOR protein affects the susceptibility to Cisplatin (PMID 16217747)
- [Cisplatin co-treated with jinfukang] results in increased expression of DFFB mRNA (PMID 27392435)
- [Cisplatin co-treated with jinfukang] results in increased expression of DGAT1 mRNA (PMID 27392435)
- [Cisplatin co-treated with jinfukang] results in decreased expression of DGCR5 mRNA (PMID 27392435)
- [Cisplatin co-treated with jinfukang] results in increased expression of DGCR6 mRNA (PMID 27392435)
